# hsa-miR-376a*
Organism: Homo sapiens
Identifier: MIMAT0003386

Regulation collected from pathway and interaction resources:
HDAC9 (Histone deacetylase 9) represses transcription of hsa-miR-376a* [TransmiR; PMID 25613642]
HNF4A (Hepatocyte nuclear factor 4-alpha) induces transcription of hsa-miR-376a* [TransmiR; PMID 23775631]